A drug group

[Class]
  Metabolizing enzyme substrate
  DG01644  CYP2D6 substrate
  DG01633  CYP3A/CYP3A4 substrate
  DG02913  CYP3A4 substrate

Name of this drug group: Zilurgisertib
KEGG drug group DG03259

[Members]
  D12547  Zilurgisertib (USAN/INN)
  D12548  Zilurgisertib fumarate (USAN)  <US>
